Organism: Escherichia coli K-12 MG1655
General function: transporter activity

Gene Ontology:
Function: integral component of membrane; integral component of plasma membrane; transporter activity

Protein: Protein RarD (rarD, b3819, UniProt P27844)